DNER (Homo sapiens): relations recorded in Comparative Toxicogenomics Database
This database curates links between chemicals and genes. Its gene-to-gene pairs are inferred by rule, often only because both genes are linked to the same chemical, so the cited papers may not show a direct effect.

DNER has its expression controlled by NOG [PMID 27188386]; TGFB1 [PMID 30165855].
DNER is affected by 1,1,1-Trichloro-2-(o-chlorophenyl)-2-(p-chlorophenyl)ethane [PMID 18204070]; 1-nitropyrene [PMID 19041380]; 17beta-estradiol [PMID 20660070, 30165855]; 17beta-hydroxy-5alpha-androstan-3-one [PMID 29581250]; 2,2',5,5'-tetrachlorobiphenyl [PMID 36804509]; 2-palmitoylglycerol [PMID 37199045]; 3,4-dichloroaniline [PMID 24172598]; 4,4'-sulfonyldiphenol [PMID 31601247]; 5-fluorouracil [PMID 16510598]; 8-Br-cAMP [PMID 22079614]; Arsenic [PMID 25304211]; CGP 52608 [PMID 28238834]; Copper [PMID 20971185]; N(alpha)-methyl-L-tryptophan [PMID 31054353]; N-methyl-4-phenylpyridinium [PMID 24810058, 28801915]; aflatoxin B1 [PMID 20106945, 30157460]; all-trans-retinoic acid [PMID 21934132]; belinostat [PMID 26272509, 27188386]; benzo[a]pyrene [PMID 22228805, 22316170, 26001963, 32234424]; bisphenol A [PMID 25181051, 34585602, 34947998, 36232920]; calcitriol [PMID 16002434]; cannabidiol [PMID 27918106]; chromium atom [PMID 21437242]; cisplatin [PMID 27392435]; copper(II) sulfate [PMID 19549813].
DNER is affected by cyclosporin A [PMID 20106945]; diuron [PMID 24172598]; dorsomorphin [PMID 27188386]; entinostat [PMID 26272509, 27188386]; hydroquinone [PMID 31256213]; ivermectin [PMID 32959892]; medroxyprogesterone acetate [PMID 20843944]; mono(2-ethylhexyl) phthalate [PMID 36695872]; nickel atom [PMID 25583101]; panobinostat [PMID 27188386]; paracetamol [PMID 29067470]; phenylmercury acetate [PMID 26272509, 27188386]; poly(amido amine) [PMID 23806026]; potassium chromate [PMID 22714537]; progesterone [PMID 20660070]; propanal [PMID 26079696]; silicon dioxide [PMID 23806026, 25895662]; sunitinib [PMID 31533062]; temozolomide [PMID 31758290]; trichostatin A [PMID 24935251, 26272509, 27188386]; troglitazone [PMID 19140230]; valproic acid [PMID 23179753, 24383497, 24935251, 25979313, 26272509, 27188386 and 2 more]; vorinostat [PMID 26272509, 27188386]; zoledronic acid [PMID 24714768].
DNER is in a complex with RORA.